Pathway figure: Peroxisome proliferator-activated receptor (PPAR) signaling pathway in the MetaCore analysis
Paper: Upregulation of peroxisome proliferator-activated receptor-α and the lipid metabolism pathway promotes carcinogenesis of ampullary cancer. Chih-Yang Wang, et al. Int J Med Sci. 2021;18(1):256-269. PMC7738964, F3
Text mining of the figure suggests these Homo sapiens genes: ACAA1, RXRA, ACOX3, CPT1A, CPT1B, ACADM, CPT2, HADHA

Caption: Peroxisome proliferator-activated receptor (PPAR) signaling pathway in the MetaCore analysis. The network begins from PPAR (upper left-hand corner) and expands to the entire cell. B, binding; CM, covalent modification; +P, phosphorylation; T, transformation; Tn, transport; Z, catalysis; TR, transcription regulation; IE, influence on expression; GR, group relation; CS, complex subunit. A green arrow represents (positive) activation of the process. A red arrow represents (negative) inhibition of the process. A gray arrow represents an unspecified process.
